Ifit1 (MGI:MGI:99450)
Organism: Mus musculus
Type: Gene Ontology causal activity model

Annotated activities:
- Ifit1 acts causally upstream of or within response to bacterium [PMID 23012479]
- Ifit1 acts causally upstream of or within cellular response to interferon-beta [PMID 19158679]
- Ifit1 acts causally upstream of or within cellular response to interferon-alpha [PMID 7896268]